Organism: Bordetella petrii (strain ATCC BAA-461 / DSM 12804 / CCUG 43448 / CIP 107267 / Se-1111R)

Sub-pathway: L-seryl-tRNA(Sec) from L-serine and tRNA(Sec)
Step 1 of 1: Serine--tRNA ligase, gene serS (Bpet1587), UniProt A9IGG4, EC 6.1.1.11
  tRNA(Ser) + L-serine + ATP = L-seryl-tRNA(Ser) + AMP + diphosphate + H(+) [RHEA:12292]
  tRNA(Sec) + L-serine + ATP = L-seryl-tRNA(Sec) + AMP + diphosphate + H(+) [RHEA:42580]
  Location: Cytoplasm
  Function: Catalyzes the attachment of serine to tRNA(Ser). Is also able to aminoacylate tRNA(Sec) with serine, to form the misacylated tRNA L-seryl-tRNA(Sec), which will be further converted into selenocysteinyl-tRNA(Sec).
  Evidence for the pathway: by sequence model

Pathway: selenocysteinyl-tRNA(Sec) biosynthesis (aminoacyl-trna biosynthesis) in Bordetella petrii (strain ATCC BAA-461 / DSM 12804 / CCUG 43448 / CIP 107267 / Se-1111R).
